RPL10 (Homo sapiens): relations recorded in Comparative Toxicogenomics Database
Pathway Commons computed the links between genes from records about chemicals. Many just mean that two genes share a chemical or a treatment in the cited papers.

RPL10 has its state changed by AQP7 [PMID 11972053, 32406909]; AQP9 [PMID 11972053, 19341753, 32406909]; AS3MT [PMID 28537708, 32406909]; CTSL [PMID 23968587, 32406909]; GSTO1 [PMID 16930657, 32406909]; OGA; PNP [PMID 12928150, 19248796, 32406909]; SLCO1B1 [PMID 16479312, 32406909].
RPL10 is affected by (-)-epigallocatechin 3-gallate [PMID 22079256]; 17beta-estradiol [PMID 11179685]; 2,2',4,4'-Tetrabromodiphenyl ether [PMID 31675489]; 2,3,7,8-tetrachlorodibenzodioxine [PMID 11179685]; 2,4,6-tribromophenol [PMID 31675489]; 2,4-dibromophenyl 2,4,6-tribromophenyl ether [PMID 31675489]; 3,3',5,5'-tetrabromobisphenol A [PMID 31675489]; 3,3'-diindolylmethane [PMID 11179685]; CD437 [PMID 12958071]; CGP 52608 [PMID 28238834]; N,N,N',N'-tetrakis(2-pyridylmethyl)ethylenediamine [PMID 19013360]; Resveratrol [PMID 23557933]; Vincristine [PMID 23649840]; Vitamin E [PMID 19244175]; acrolein [PMID 32699268, 32845096]; aflatoxin B1 [PMID 27153756]; alpha-pinene [PMID 32699268]; arsenite(3-) [PMID 32406909]; artenimol; benzo[a]pyrene [PMID 27901495, 30157460]; benzo[a]pyrene diol epoxide I [PMID 19150397]; bisphenol A [PMID 29275510, 30903817, 31675489, 34186270]; bisphenol F [PMID 34186270]; chromium(6+) [PMID 28472532, 30690063]; decabromodiphenyl ether [PMID 31675489].
RPL10 is affected by disodium selenite [PMID 18175754]; enzyme inhibitor [PMID 23301498]; ivermectin [PMID 32959892]; lead(0) [PMID 28903495]; methyl methanesulfonate [PMID 23649840]; nickel sulfate [PMID 22714537]; ozone [PMID 32699268, 32845096]; potassium chromate [PMID 22079256, 22714537]; potassium dichromate [PMID 23718831]; ribonucleotide; sodium arsenite [PMID 30528433]; urethane [PMID 28818685]; ursodeoxycholic acid [PMID 18422935]; valproic acid [PMID 23179753]; volatile organic compound [PMID 32699268].
RPL10 is in a complex with G3BP1; RORA.